# BX-795
Type: synthetic organic

Targets:
3-phosphoinositide dependent protein kinase 1 [PDPK1] (inhibitor, inhibition; pIC50 8.0; human; PMID 15772071)
aurora kinase B [AURKB] (inhibitor, inhibition; pIC50 7.5; human; PMID 19307177)
checkpoint kinase 1 [CHEK1] (inhibitor, inhibition; pIC50 6.3; human; PMID 15772071)
cyclin dependent kinase 2 [CDK2] (inhibitor, inhibition; pIC50 6.4; human; PMID 15772071)
glycogen synthase kinase 3 beta [GSK3B] (inhibitor, inhibition; pIC50 6.2; human; PMID 15772071)
inhibitor of nuclear factor kappa B kinase subunit epsilon [IKBKE] (inhibitor, inhibition; pIC50 7.4; human; PMID 19307177)
kinase insert domain receptor [KDR] (inhibitor, inhibition; pIC50 6.0; human; PMID 15772071)
protein kinase A [PRKAR1A|PRKAR1B|PRKAR2A|PRKAR2B|PRKACA|PRKACB|PRKACG] (inhibitor, inhibition; pIC50 6.1; human; PMID 15772071)
TANK binding kinase 1 [TBK1] (inhibitor, inhibition; pIC50 8.2; human; PMID 19307177)